Increased, IGF-1 (mouse)
Key event 1034, AOP-Wiki

Level of organisation: Cellular
Cell type: eukaryotic cell
Component: process gene expression (GO:0010467), object IGF-like family receptor 1 (mouse) (PR:Q3U4N7), action increased
Upstream events: Increased, secretion of local growth factors

Part of:
- PPARgamma activation leading to sarcomas in rats, mice, and hamsters (AOP 163, as key event)